Reaction: dGTP (MNXM344) [side 1] + ADP (MNXM40333) [side 2] = dGTP (MNXM344) [side 2] + ADP (MNXM40333) [side 1]
Mass and charge balanced. Transport between compartments.

The same reaction in each source database:
- BiGG: ADP C10H12N5O10P2 [cytosol] + DGTP C10H12N5O13P3 [mitochondrion] = DGTP C10H12N5O13P3 [cytosol] + ADP C10H12N5O10P2 [mitochondrion]
- ModelSEED: ADP [inside] + dGTP [outside] = ADP [outside] + dGTP [inside]
- VMH: ADP [mitochondrion] + dGTP [cytosol] => ADP [cytosol] + dGTP [mitochondrion]

Names: DGTP transport via ADP antiport; JM_Cre_755; JM_Cre_757

Source identifiers: BiGG DNDPt58m, ModelSEED rxn34169, ModelSEED rxn34170, VMH DNDPt58m
MetaNetX MNXR97671
